Il2rg
Organism: Mus musculus
Protein name: Cytokine receptor common subunit gamma

Receptors in cell-cell communication lists:
1. Icam1 (Intercellular adhesion molecule 1): listed by Baccin 2020; most lists have ligand and receptor the other way round; Interleukin; membrane ligand; curators' verdict: incorrect